Enzyme: PR:Q14164
Species: Homo sapiens
Database: iPTMnet

Substrates (phosphorylation sites) (1):
- ESR1 (estrogen receptor 1): S167 (PRO); PMID 19940156
